enkephalin-Leu, Ala(2)-melphalan methyl ester-
Homo sapiens, Comparative Toxicogenomics Database, MeSH C040240

Interactions in context:
- ABCB1 protein affects the transport of enkephalin-Leu, Ala(2)-melphalan methyl ester- analog (PMID 12134948, 12134949)
- ABCC2 protein affects the transport of enkephalin-Leu, Ala(2)-melphalan methyl ester- analog (PMID 12134948, 12134949)
